Purinergic independent and dependent signaling in the vascular cell
Extracellular Nucleotides Regulate Arterial Calcification by Activating Both Independent and Dependent Purinergic Receptor Signaling Pathways. Britt Opdebeeck, et al. Int J Mol Sci. 2020 Oct;21(20):7636. PMC7589647, F2

Purinergic independent and dependent signaling in the vascular cell. Purinergic receptor (P2R) independent pathway: Vascular cells degrade ATP into adenosine monophosphate (AMP) and pyrophosphate (PPi) by ecto-nucleotide pyrophosphatase/phosphodiesterase (NPP1). The potent calcification inhibitor PPi blocks arterial calcification, however, PPi itself can also be broken down into the calcification stimulator inorganic phosphate (Pi) by tissue non-specific alkaline phosphatase (TNAP). P2R dependent pathway: ATP also inhibits arterial calcification by interaction with P2 receptors, being P2Y and P2X receptors, expressed on the extracellular membrane of vascular cells. Solid and dashed arrows represent respectively stimulatory and inhibitory arrows.

Automatic matches of the figure's words to Homo sapiens gene names (unchecked): APRT, MFAP1, ENPP1, P2RX1, P2RX2, P2RX3, P2RX4, P2RX5, P2RX6, P2RX7, P2RY1, P2RY2, P2RY4, P2RY6, P2RY8, P2RY10, P2RY11, P2RY12, P2RY13, P2RY14, LPAR4, LPAR6, ALPL, FZD4, NMUR1, LPAR3, LGR6, MRGPRX3, MRGPRX4, GPR151, OXER1, GPRC6A, MRGPRX1, VN1R17P, GPR166P, GRM1, GRM2, GRM3, GRM4, GRM5, GRM6, GRM7, GRM8, CASR, GABBR1, GABBR2, GPR156, GPR158, GPR179, GPRC5A, GPRC5B, GPRC5C, GPRC5D
